Organism: Homo sapiens

Ligands in cell-cell communication lists:
1. CXCL13 (B-cell chemoattractant): listed by Kirouac 2010

Receptor: BLR1 (CXCR5)